L-lysine biosynthesis via DAP pathway in Picosynechococcus sp. (strain ATCC 27264 / PCC 7002 / PR-6) (Agmenellum quadruplicatum)

Class: Amino-acid biosynthesis

Sub-pathway: (S)-tetrahydrodipicolinate from L-aspartate
Step 4 of 4: 4-hydroxy-tetrahydrodipicolinate reductase, gene dapB (SYNPCC7002_A0881), UniProt B1XIL4, EC 1.17.1.8
  (S)-2,3,4,5-tetrahydrodipicolinate + NAD(+) + H2O = (2S,4S)-4-hydroxy-2,3,4,5-tetrahydrodipicolinate + NADH + H(+) [RHEA:35323]
  (S)-2,3,4,5-tetrahydrodipicolinate + NADP(+) + H2O = (2S,4S)-4-hydroxy-2,3,4,5-tetrahydrodipicolinate + NADPH + H(+) [RHEA:35331]
  Location: Cytoplasm
  Function: Catalyzes the conversion of 4-hydroxy-tetrahydrodipicolinate (HTPA) to tetrahydrodipicolinate.
  Evidence for the pathway: by sequence model

Sub-pathway: LL-2,6-diaminopimelate from (S)-tetrahydrodipicolinate (aminotransferase route)
Step 1 of 1: LL-diaminopimelate aminotransferase, gene dapL (SYNPCC7002_A1203), UniProt B1XKF6, EC 2.6.1.83
  (2S,6S)-2,6-diaminopimelate + 2-oxoglutarate = (S)-2,3,4,5-tetrahydrodipicolinate + L-glutamate + H2O + H(+) [RHEA:23988]
  Cofactors: pyridoxal 5'-phosphate
  Function: Involved in the synthesis of meso-diaminopimelate (m-DAP or DL-DAP), required for both lysine and peptidoglycan biosynthesis. Catalyzes the direct conversion of tetrahydrodipicolinate to LL-diaminopimelate.
  Evidence for the pathway: by sequence model

Sub-pathway: DL-2,6-diaminopimelate from LL-2,6-diaminopimelate
Step 1 of 1: Diaminopimelate epimerase, gene dapF (SYNPCC7002_A1642), UniProt B1XP39, EC 5.1.1.7
  (2S,6S)-2,6-diaminopimelate = meso-2,6-diaminopimelate [RHEA:15393]
  Location: Cytoplasm
  Function: Catalyzes the stereoinversion of LL-2,6-diaminopimelate (L,L-DAP) to meso-diaminopimelate (meso-DAP), a precursor of L-lysine and an essential component of the bacterial peptidoglycan.
  Evidence for the pathway: by sequence model
